Type: chemical
Organism: Homo sapiens

Targets:
- [this chemical] down-regulates AR by chemical inhibition. Other

Regulator: cyproterone acetate
Identifier: CHEBI:50743